Enzyme: CDC28 (part 1 of 2)
Species: Saccharomyces cerevisiae
Database: iPTMnet
Note: the organism is that of the substrates

Substrates (phosphorylation sites) (338):
- SRL3: S212 (PhosphoGRID); PMID 18407956, 19779198, 21177495
- POL1: S170 (PhosphoGRID); S215 (PhosphoGRID); S305 (PhosphoGRID); T313 (PhosphoGRID); PMID 17287358, 17330950, 17563356, 18407956, 19684113, 19779198, 19795423, 19823750, 20702584, 21177495
- NUP60: S222 (PhosphoGRID); S312 (PhosphoGRID); S382 (PhosphoGRID); T460 (PhosphoGRID); PMID 19779198, 17563356, 15665377, 17287358, 18407956, 20702584, 21177495, 19795423, 19823750
- MLF3: S180 (PhosphoGRID); S183 (PhosphoGRID); S265 (PhosphoGRID); S297 (PhosphoGRID); S56 (PhosphoGRID); S79 (PhosphoGRID); PMID 18407956, 19779198, 19684113, 21177495, 11875433, 19795423, 19823750
- GTA1 (Gta1p): S847 (PhosphoGRID); S862 (PhosphoGRID); PMID 19779198
- RGP1 (Rgp1p): S370 (PhosphoGRID); PMID 19779198
- PAL1: S121 (PhosphoGRID); PMID 17563356, 19684113, 19779198, 21126336, 21177495
- GCS1: T161 (PhosphoGRID); T170 (PhosphoGRID); PMID 17330950, 17563356, 18407956, 19779198, 20702584, 21177495, 11875433
- SYT1: S297 (PhosphoGRID); PMID 19684113, 19779198
- SWI5: S250 (PhosphoGRID); S261 (PhosphoGRID); S300 (PhosphoGRID); S492 (PhosphoGRID); S505 (PhosphoGRID); S522 (PhosphoGRID); S646 (PhosphoGRID); S664 (PhosphoGRID); S702 (PhosphoGRID); S522 (UniProt); S646 (UniProt); S664 (UniProt); PMID 19779198, 19795423, 19823750, 15665377, 18407956, 19684113, 20702584, 21177495, 9774660, 17287358, 17563356, 1652372 and 1 more
- YSP2: S572 (PhosphoGRID); PMID 18407956, 19684113, 19779198, 19795423, 19823750, 21177495
- TSC11: T28 (PhosphoGRID); PMID 19779198
- SIR2: S23 (PhosphoGRID); PMID 17330950, 17563356, 19779198, 19795423, 19823750, 20489023, 20702584
- VHS3: S225 (PhosphoGRID); PMID 18407956, 19779198, 20702584, 21177495
- BSP1: S296 (PhosphoGRID); S39 (PhosphoGRID); PMID 17330950, 19779198, 17563356, 18407956, 20702584, 21177495
- ZRG17: S58 (PhosphoGRID); PMID 19779198
- DNA2: S17 (PhosphoGRID); S237 (PhosphoGRID); PMID 19520826, 19795423, 19823750, 17563356, 18407956, 19684113, 19779198, 20702584
- XRS2: S349 (PhosphoGRID); PMID 18407956, 19779198, 21126336
- PIN4: S466 (PhosphoGRID); S541 (PhosphoGRID); PMID 15665377, 17330950, 18407956, 19779198, 19795423, 19823750, 20702584, 21177495, 19684113
- BYE1 (Bye1p): S177 (PhosphoGRID); PMID 19779198
- NTH1: S66 (PhosphoGRID); PMID 17287358, 17563356, 18407956, 19779198
- DAL81: T867 (PhosphoGRID); PMID 19684113, 19779198
- MAD3: T478 (PhosphoGRID); PMID 15665377, 19779198
- NOT5: T306 (PhosphoGRID); PMID 17330950, 18407956, 19779198, 19795423, 19823750
- LIA1: S281 (PhosphoGRID); PMID 17330950, 17563356, 18407956, 19779198
- GYP7 (GTPase-activating protein GYP7): S265 (PhosphoGRID); PMID 19779198
- PAH1: S602 (PhosphoGRID); S744 (PhosphoGRID); T723 (PhosphoGRID); S602 (UniProt); S744 (UniProt); T723 (UniProt); PMID 17330950, 18407956, 19779198, 21081492, 16968695, 19684113, 19795423, 19823750, 20702584
- ORC4: S9 (PhosphoGRID); PMID 18407956, 19779198, 19795423, 19823750
- ASE1: S198 (PhosphoGRID); S64 (PhosphoGRID); S707 (PhosphoGRID); S803 (PhosphoGRID); S819 (PhosphoGRID); T55 (PhosphoGRID); T675 (PhosphoGRID); PMID 17562791, 19686685
- SEG1: S658 (PhosphoGRID); S870 (PhosphoGRID); T675 (PhosphoGRID); PMID 18407956, 19779198, 17287358, 17563356, 20702584, 21177495
- HOS4: S290 (PhosphoGRID); S690 (PhosphoGRID); PMID 19779198, 15665377, 17563356, 18407956, 19684113, 20702584, 21177495
- PSY4: S434 (PhosphoGRID); T320 (PhosphoGRID); T347 (PhosphoGRID); PMID 15665377, 17563356, 19779198, 19520826, 20489023
- PPZ2: S299 (PhosphoGRID); S310 (PhosphoGRID); PMID 19779198, 20702584, 20489023
- BCK2: S418 (PhosphoGRID); PMID 19779198
- BEM1: S72 (PhosphoGRID); PMID 16230527, 17563356, 21177495
- RRD1: S341 (PhosphoGRID); PMID 18407956, 19779198
- GIN4: S460 (PhosphoGRID); T435 (PhosphoGRID); T462 (PhosphoGRID); PMID 15665377, 18407956, 19779198, 19795423, 19823750, 20489023, 20702584, 21177495
- TDA1: T538 (PhosphoGRID); PMID 15665377, 19779198
- TGL1: S466 (PhosphoGRID); PMID 19779198
- SIZ1: S132 (PhosphoGRID); S139 (PhosphoGRID); PMID 18407956, 19779198, 17563356
- NUR1: S441 (PhosphoGRID); S474 (PhosphoGRID); T446 (PhosphoGRID); PMID 17287358, 19779198, 19795423, 19823750, 19520826
- SSA1: T36 (RLIMS-P); PMID 23217712
- ORC6: S106 (PhosphoGRID); S116 (PhosphoGRID); S123 (PhosphoGRID); T114 (PhosphoGRID); T146 (PhosphoGRID); PMID 17287358, 21289063, 19779198, 19795423, 19823750, 15665377, 18407956, 20702584
- RCK2: S46 (PhosphoGRID); PMID 15665377, 17287358, 17563356, 18407956, 19684113, 19779198, 19795423, 19823750, 20702584, 21177495
- MOT1: S791 (PhosphoGRID); PMID 19779198
- BUD6: S327 (PhosphoGRID); PMID 17330950, 17563356, 18407956, 19779198, 19795423, 19823750, 20702584, 21177495
- SAE2 (ssDNA endodeoxyribonuclease SAE2): S267 (PhosphoGRID); S267 (RLIMS-P); S267 (UniProt); PMID 18716619, 19779198, 20150422
- DSN1: S264 (PhosphoGRID); PMID 20923974
- PTP3: S272 (PhosphoGRID); PMID 19779198
- MST28: S179 (PhosphoGRID); PMID 19779198
- SPC110 (Spc110p): S36 (PhosphoGRID); S91 (PhosphoGRID); PMID 11278681, 17213332, 17563356, 19520826, 20489023, 18407956, 19779198, 19795423, 19823750, 21126336
- ASK10: T808 (PhosphoGRID); PMID 18407956, 19684113, 19779198, 20489023
- NET1: S1032 (PhosphoGRID); S1056 (PhosphoGRID); S166 (PhosphoGRID); S169 (PhosphoGRID); S252 (PhosphoGRID); S447 (PhosphoGRID); S452 (PhosphoGRID); S830 (PhosphoGRID); T1042 (PhosphoGRID); T297 (PhosphoGRID); T676 (PhosphoGRID); PMID 17330950, 18407956, 19779198, 19795423, 19823750, 20702584, 21126336, 21177495, 19684113, 20489023, 15665377, 17563356 and 1 more
- SEC10: S485 (PhosphoGRID); PMID 17330950, 18407956, 19779198
- RIF1: S45 (PhosphoGRID); PMID 19779198
- STE2: T382 (PhosphoGRID); PMID 11875433, 15665377, 17330950, 19779198, 19795423, 19823750
- PHO2: S230 (PhosphoGRID); PMID 10884387, 12232617
- REG1: S421 (PhosphoGRID); S898 (PhosphoGRID); T896 (PhosphoGRID); PMID 17330950, 17563356, 19779198, 20489023, 21177495
- SIP1: S198 (PhosphoGRID); S200 (PhosphoGRID); PMID 17330950, 19779198, 18407956
- DBF2: S51 (PhosphoGRID); S53 (PhosphoGRID); S83 (PhosphoGRID); PMID 19779198
- CDC16: S103 (PhosphoGRID); S44 (PhosphoGRID); S59 (PhosphoGRID); S95 (PhosphoGRID); T115 (PhosphoGRID); T406 (PhosphoGRID); PMID 10871279
- MSN4: S161 (PhosphoGRID); S178 (PhosphoGRID); PMID 19779198, 21177495
- HRP1: S462 (PhosphoGRID); PMID 15665377, 18407956, 19779198, 19795423, 19823750, 21177495
- TIF4632: T196 (PhosphoGRID); T301 (PhosphoGRID); PMID 17563356, 18407956, 19779198, 19795423, 19823750, 20702584, 21126336, 17330950
- NVJ1: S298 (PhosphoGRID); PMID 17330950, 18407956, 19779198, 19795423, 19823750
- SKG6: S126 (PhosphoGRID); T232 (PhosphoGRID); PMID 17563356, 18407956, 19779198, 19795423, 19823750, 20702584
- HER1: S61 (PhosphoGRID); PMID 19779198
- PEA2: S345 (PhosphoGRID); PMID 18407956, 19779198
- KEL1: S503 (PhosphoGRID); S613 (PhosphoGRID); S67 (PhosphoGRID); S689 (PhosphoGRID); PMID 18407956, 19779198, 19795423, 19823750, 15665377, 17330950, 17563356, 20489023, 20702584, 21126336, 21177495
- BCK1: S411 (PhosphoGRID); S747 (PhosphoGRID); S816 (PhosphoGRID); PMID 19779198, 20489023, 17330950, 17287358
- UBR1: S296 (PhosphoGRID); S300 (PhosphoGRID); PMID 17330950, 18407956, 19779198, 20702584
- GIP4: S520 (PhosphoGRID); PMID 19779198, 20702584
- SLI15: S144 (PhosphoGRID); S268 (PhosphoGRID); PMID 18407956, 19779198, 17287358
- KAR4: S301 (PhosphoGRID); PMID 19520826
- ALB1 (Alb1p): S80 (PhosphoGRID); PMID 19779198
- SSN2: S748 (PhosphoGRID); PMID 18407956, 19779198, 19795423, 19823750
- CMR1: S99 (PhosphoGRID); PMID 17287358, 19779198
- SWE1: S105 (PhosphoGRID); S111 (PhosphoGRID); S127 (PhosphoGRID); S133 (PhosphoGRID); S136 (PhosphoGRID); S201 (PhosphoGRID); S263 (PhosphoGRID); S266 (PhosphoGRID); S63 (PhosphoGRID); T121 (PhosphoGRID); T196 (PhosphoGRID); T367 (PhosphoGRID); T373 (PhosphoGRID); T45 (PhosphoGRID); T74 (PhosphoGRID); S105 (UniProt); S111 (UniProt); S127 (UniProt); S133 (UniProt); S136 (UniProt); S201 (UniProt); S263 (UniProt); S266 (UniProt); S56 (UniProt); S63 (UniProt); T121 (UniProt); T124 (UniProt); T196 (UniProt); T367 (UniProt); T373 (UniProt); T384 (UniProt); T45 (UniProt); T74 (UniProt); PMID 16096060, 15037762, 19779198, 18407956, 20489023
- BLM10: S11 (PhosphoGRID); S29 (PhosphoGRID); PMID 18407956, 19779198, 19795423, 19823750, 17287358, 20702584, 21177495
- SDS23: T405 (PhosphoGRID); PMID 19779198
- RPL12B: S38 (PhosphoGRID); PMID 11875433, 15665377, 17563356, 18407956, 19684113, 19779198, 19795423, 19823750, 21177495
- FKH2: S683 (PhosphoGRID); S708 (PhosphoGRID); S833 (PhosphoGRID); T697 (PhosphoGRID); PMID 15509804, 19779198, 17563356, 18407956, 19795423, 19823750, 21177495
- TPS3: S148 (PhosphoGRID); PMID 15665377, 17330950, 18407956, 19684113, 19779198, 20702584, 21177495
- VSB1: S42 (PhosphoGRID); PMID 15665377, 18407956, 19779198
- TEM1: S240 (PhosphoGRID); PMID 19684113, 19779198, 21126336
- MLP1: S1675 (PhosphoGRID); PMID 21177495
- RGA1: S291 (PhosphoGRID); S331 (PhosphoGRID); T278 (PhosphoGRID); PMID 19779198, 17330950
- CDC27: S267 (PhosphoGRID); S328 (PhosphoGRID); T304 (PhosphoGRID); T351 (PhosphoGRID); T397 (PhosphoGRID); PMID 10871279
- TOP2: T1250 (PhosphoGRID); PMID 17563356, 19779198
- YBL005W-A: S409 (PhosphoGRID); PMID 17330950, 17563356, 18407956, 19779198, 21177495
- SLA2: S308 (PhosphoGRID); T294 (PhosphoGRID); T296 (PhosphoGRID); T298 (PhosphoGRID); PMID 11875433, 17330950, 19684113, 19779198, 20702584, 21177495, 17563356, 15665377, 18407956
- POR2: T103 (PhosphoGRID); PMID 19779198
- BUD2: S1066 (PhosphoGRID); PMID 19779198, 19795423, 19823750
- SSD1: S231 (PhosphoGRID); S267 (PhosphoGRID); S286 (PhosphoGRID); S492 (PhosphoGRID); PMID 17563356, 18407956, 19779198, 21177495, 19684113, 21126336, 20702584, 11875433, 17330950, 19795423, 19823750
- PTK2: S69 (PhosphoGRID); S784 (PhosphoGRID); T727 (PhosphoGRID); T730 (PhosphoGRID); T737 (PhosphoGRID); PMID 19684113, 19779198, 20489023, 18407956, 21177495, 17330950, 19795423, 19823750
- CSA1: S170 (PhosphoGRID); S175 (PhosphoGRID); PMID 18407956, 19684113, 19779198, 20702584, 21177495, 17563356
- ECM25: S411 (PhosphoGRID); T422 (PhosphoGRID); PMID 15665377, 17563356, 18407956, 19779198
- CDH1: S14 (PhosphoGRID); S156 (PhosphoGRID); S15 (PhosphoGRID); S169 (PhosphoGRID); S16 (PhosphoGRID); S172 (PhosphoGRID); S192 (PhosphoGRID); S213 (PhosphoGRID); S216 (PhosphoGRID); S21 (PhosphoGRID); S220 (PhosphoGRID); S225 (PhosphoGRID); S227 (PhosphoGRID); S239 (PhosphoGRID); S23 (PhosphoGRID); S36 (PhosphoGRID); S38 (PhosphoGRID); S418 (PhosphoGRID); S42 (PhosphoGRID); S436 (PhosphoGRID); S47 (PhosphoGRID); S556 (PhosphoGRID); T12 (PhosphoGRID); T157 (PhosphoGRID); T173 (PhosphoGRID); T176 (PhosphoGRID); T189 (PhosphoGRID); PMID 15467459, 9831566, 19779198, 18500339, 19520826, 17563356
- KIN4: S460 (PhosphoGRID); PMID 17330950, 19779198
- RGA2: S380 (PhosphoGRID); S733 (PhosphoGRID); S763 (PhosphoGRID); S770 (PhosphoGRID); S772 (PhosphoGRID); PMID 17853895, 18407956, 19779198, 20702584, 17330950, 17563356, 19684113, 19795423, 19823750, 21177495
- TCO89 (Tco89p): S546 (PhosphoGRID); PMID 17330950, 19779198, 19795423, 19823750
- FUN19: S207 (PhosphoGRID); S211 (PhosphoGRID); PMID 18407956, 19779198, 21126336
- MOB2 (Mob2p): T76 (PhosphoGRID); PMID 19779198
- SLK19: S201 (UniProt); PMID 18407956
- ADR1: T188 (PhosphoGRID); PMID 19779198
- MUK1: S245 (PhosphoGRID); S67 (PhosphoGRID); PMID 18407956, 19779198, 19795423, 19823750, 20702584, 21177495
- CDC14: S429 (PhosphoGRID); PMID 17563356, 19684113, 19779198, 21177495
- CDC5: T242 (PhosphoGRID); T70 (PhosphoGRID); PMID 16303563, 18407956, 19779198, 19795423, 19823750
- MSH6: S228 (PhosphoGRID); S44 (PhosphoGRID); PMID 19779198, 19520826
- IGO2: S128 (PhosphoGRID); PMID 17563356, 19684113, 19779198, 21177495
- YCL019W: S1014 (PhosphoGRID); PMID 17330950, 19779198
- TRI1: S113 (PhosphoGRID); PMID 18407956, 19779198, 21126336
- SPO12: S118 (PhosphoGRID); S125 (PhosphoGRID); PMID 19268588, 19684113, 19779198, 21177495
- HAP5 (Hap5p): S7 (PhosphoGRID); PMID 18407956, 19779198
- CNM67: T121 (PhosphoGRID); PMID 19779198
- SRO9: S40 (PhosphoGRID); PMID 18407956, 19779198, 21177495
- KAR9: S197 (PhosphoGRID); S496 (PhosphoGRID); S632 (PhosphoGRID); PMID 12600318, 17251549, 18832349, 16236795, 19779198, 19795423, 19823750
- RGT1 (Rgt1p): S229 (PhosphoGRID); T469 (PhosphoGRID); PMID 15665377, 18407956, 19779198
- YRB2: T31 (PhosphoGRID); PMID 17563356, 18407956, 19779198, 20702584, 21177495
- BRL1: S56 (PhosphoGRID); PMID 19779198
- VNX1: S121 (PhosphoGRID); T118 (PhosphoGRID); PMID 17330950, 18407956, 19520826, 19684113, 19779198, 19795423, 19823750
- MDS3: S1387 (PhosphoGRID); S693 (PhosphoGRID); PMID 19779198, 17330950, 17563356, 18407956, 19795423, 19823750, 20489023, 20702584, 21177495
- HEH2: S123 (PhosphoGRID); PMID 19779198, 20702584
- PDS1: S277 (PhosphoGRID); S292 (PhosphoGRID); S71 (PhosphoGRID); S292 (UniProt); PMID 12050115, 17563356, 19520826
- BEM3: S195 (PhosphoGRID); S222 (PhosphoGRID); S254 (PhosphoGRID); S324 (PhosphoGRID); S585 (PhosphoGRID); S880 (PhosphoGRID); PMID 17914457, 19684113, 20702584, 21177495, 15665377, 18407956, 19779198, 19795423, 19823750
- STE5: S11 (PhosphoGRID); S329 (PhosphoGRID); S43 (PhosphoGRID); S69 (PhosphoGRID); S71 (PhosphoGRID); S81 (PhosphoGRID); T102 (PhosphoGRID); T29 (PhosphoGRID); T4 (PhosphoGRID); PMID 17289571, 17330950, 19779198, 19684113
- POL12: T111 (PhosphoGRID); PMID 19779198
- AKL1: S504 (PhosphoGRID); S801 (PhosphoGRID); PMID 17287358, 18407956, 19684113, 19779198, 20702584, 21177495, 17330950, 19795423, 19823750, 20489023
- BEM2: T1038 (PhosphoGRID); PMID 19779198
- FRK1: S441 (PhosphoGRID); PMID 19779198, 20489023
- WAR1: S126 (PhosphoGRID); PMID 19684113, 19779198, 20702584
- PAR32: S148 (PhosphoGRID); S246 (PhosphoGRID); PMID 19684113, 19779198, 21177495, 15665377, 17330950, 18407956, 19795423, 19823750, 20702584, 21126336
- ULP2: S788 (PhosphoGRID); S795 (PhosphoGRID); S984 (PhosphoGRID); PMID 18407956, 19779198, 20702584
- MET30: S67 (PhosphoGRID); PMID 19779198
- MMP1: T21 (PhosphoGRID); PMID 19779198, 20702584
- FIR1: S225 (PhosphoGRID); S375 (PhosphoGRID); S399 (PhosphoGRID); S84 (PhosphoGRID); PMID 19779198, 20702584, 21177495
- HBT1: S671 (PhosphoGRID); PMID 19779198, 21177495
- CLA4: S445 (PhosphoGRID); PMID 17563356, 18407956, 19779198
- BFR1: T336 (PhosphoGRID); PMID 15665377, 17330950, 17563356, 18407956, 19779198, 19823750, 20702584, 21126336, 795423
- RAD9: S11 (PhosphoGRID); S26 (PhosphoGRID); S56 (PhosphoGRID); S937 (PhosphoGRID); PMID 15972895, 17287358, 17563356, 20700441, 18407956, 19779198, 19795423, 19823750, 20702584
- CLN3: S468 (PhosphoGRID); PMID 7823941
- DBF4: S11 (PhosphoGRID); PMID 18407956, 19779198
- ELA1: S235 (PhosphoGRID); PMID 19779198
- YER079W: S41 (PhosphoGRID); PMID 18407956, 19779198, 20702584, 21177495
- WSC4: S541 (PhosphoGRID); PMID 19779198
- RFC1: T48 (PhosphoGRID); PMID 19779198
- SCS2: T204 (PhosphoGRID); PMID 19779198, 21177495
- TDA11: S244 (PhosphoGRID); S286 (PhosphoGRID); S29 (PhosphoGRID); T236 (PhosphoGRID); PMID 15665377, 18407956, 19779198, 21126336, 21177495, 19684113, 17563356, 20702584
- MCM3: S765 (PhosphoGRID); S781 (PhosphoGRID); PMID 21070963, 11875433, 17287358, 17563356, 18407956, 19684113, 19779198, 20702584, 21177495
- NBA1: S194 (PhosphoGRID); T403 (PhosphoGRID); PMID 15665377, 19684113, 21177495, 19779198
- IDS2: S130 (PhosphoGRID); PMID 15665377, 18407956, 19779198, 20702584
- REF2: S245 (PhosphoGRID); PMID 17330950, 19779198, 19795423, 19823750
- SSK2: S54 (PhosphoGRID); S57 (PhosphoGRID); PMID 17330950, 18407956, 19684113, 19779198, 21177495
- HAL5: S64 (PhosphoGRID); PMID 19684113, 19779198
- SQS1: S343 (PhosphoGRID); S345 (PhosphoGRID); PMID 17330950, 17563356, 18407956, 19684113, 19779198, 21126336, 21177495
- GYP1: S546 (PhosphoGRID); T539 (PhosphoGRID); T555 (PhosphoGRID); PMID 18407956, 19779198
- PPZ1: S142 (PhosphoGRID); S265 (PhosphoGRID); T261 (PhosphoGRID); PMID 19779198, 17330950
- RAD53: S774 (PhosphoGRID); PMID 15972895, 17563356, 18407956, 19801655, 20489023
- SLD3: S467 (PhosphoGRID); S622 (PhosphoGRID); T600 (PhosphoGRID); PMID 19779198, 17167415, 17167417
- FLC1 (flavin adenine dinucleotide transporter): S714 (PhosphoGRID); PMID 19779198, 21177495
- VPS13: T1379 (PhosphoGRID); PMID 11875433, 18407956, 19779198, 21126336, 21177495
- YNL058C: S292 (PhosphoGRID); PMID 17563356, 19779198
- CDC23: S59 (PhosphoGRID); S59 (UniProt); PMID 10871279, 18407956
- SLF1 (Slf1p): S42 (PhosphoGRID); PMID 15665377, 18407956, 19779198, 20702584, 21177495
- VRP1: S709 (PhosphoGRID); PMID 19779198, 21177495
- NBP1: S251 (PhosphoGRID); S253 (PhosphoGRID); T73 (PhosphoGRID); PMID 18407956, 19779198, 21177495, 19520826
- YJL193W: S247 (PhosphoGRID); PMID 17563356, 18407956, 19779198, 21126336
- IPL1: S76 (PhosphoGRID); PMID 12408861, 19779198
- ZRG8 (Zrg8p): S914 (PhosphoGRID); PMID 19779198
- POG1: S168 (PhosphoGRID); PMID 19779198, 21177495
- YEN1: S679 (PhosphoGRID); PMID 19520826
- ACF4 (Acf4p): S62 (PhosphoGRID); S71 (PhosphoGRID); T49 (PhosphoGRID); PMID 17563356, 18407956, 19684113, 19779198, 20702584, 21177495, 17330950, 17287358, 19795423, 19823750
- BOI2: S450 (PhosphoGRID); S457 (PhosphoGRID); S519 (PhosphoGRID); S523 (PhosphoGRID); S652 (PhosphoGRID); PMID 17330950, 19779198, 21177495, 11875433, 17287358, 18407956, 19684113, 19795423, 19823750, 20702584, 21126336, 15665377
